jasmonoyl--L-amino acid ligase
Rhea reaction RHEA:55772

Enzyme classification: EC 6.3.2.52, jasmonoyl--L-amino acid ligase
Equation: a jasmonate + an L-alpha-amino acid + ATP = a jasmonyl-L-amino acid + AMP + diphosphate + H(+)
Left side:
- a jasmonate [jasmonic acid anion]: CHEBI:136184; formula C12H17O3, charge -1; SMILES CC/C=C\CC1C(=O)CCC1CC(=O)[O-]
- an L-alpha-amino acid [L-α-amino acid zwitterion]: CHEBI:59869; formula C2H4NO2R, charge 0; SMILES *[C@H]([NH3+])C(=O)[O-]
- ATP [ATP(4−)]: CHEBI:30616; formula C10H12N5O13P3, charge -4; SMILES Nc1ncnc2c1ncn2[C@@H]1O[C@H](COP(=O)([O-])OP(=O)([O-])OP(=O)([O-])[O-])[C@@H](O)[C@H]1O
Right side:
- a jasmonyl-L-amino acid [N-jasmonyl-L-α-amino acid anion]: CHEBI:136183; formula C14H19NO4R, charge -1; SMILES *[C@H](NC(=O)CC1CCC(=O)C1C/C=C\CC)C(=O)[O-]
- AMP [adenosine 5'-monophosphate(2−)]: CHEBI:456215; formula C10H12N5O7P, charge -2; SMILES Nc1ncnc2c1ncn2[C@@H]1O[C@H](COP(=O)([O-])[O-])[C@@H](O)[C@H]1O
- diphosphate [diphosphate(3−)]: CHEBI:33019; formula HO7P2, charge -3; SMILES O=P([O-])([O-])OP(=O)([O-])O
- H(+) [hydron]: CHEBI:15378; formula H, charge 1; SMILES [H+]
Reaction SMILES (left to right): CC/C=C\CC1C(=O)CCC1CC(=O)[O-].*[C@H]([NH3+])C(=O)[O-].NC1=NC=NC2=C1N=CN2[C@@H]1O[C@H](COP(=O)([O-])OP(=O)([O-])OP(=O)([O-])[O-])[C@@H](O)[C@H]1O>>*[C@H](NC(=O)CC1CCC(=O)C1C/C=C\CC)C(=O)[O-].NC1=NC=NC2=C1N=CN2[C@@H]1O[C@H](COP(=O)([O-])[O-])[C@@H](O)[C@H]1O.O=P([O-])([O-])OP(=O)([O-])O.[H+]
Status: approved, chemically balanced.
Gene Ontology function: GO:0080123 jasmonoyl-L-amino acid ligase activity
Cross-references: MetaCyc RXN-18494
General form of 1 reaction(s):
- (+)-7-isojasmonate + L-isoleucine + ATP = L-isoleucine-(+)-7-isojasmonate + AMP + diphosphate + H(+) (RHEA:54812)

Enzymes curated in Swiss-Prot (5 proteins, 3 organisms):
- Arabidopsis thaliana (Mouse-ear cress): JAR1, Jasmonoyl--L-amino acid synthetase JAR1 (Q9SKE2; experimental; PMID:18247047)
- Nicotiana attenuata (Coyote tobacco): JAR4, Jasmonoyl--L-amino acid synthetase JAR4 (A0A1J6KGJ9; experimental; PMID:17085687); JAR6, Jasmonoyl--L-amino acid synthetase JAR6 (A0A314KSQ4; experimental; PMID:17273867)
- Oryza sativa subsp. japonica (Rice): GH3.3, Jasmonoyl--L-amino acid synthetase GH3.3 (Q5NAZ7; experimental; PMID:24033451); GH3.5, Jasmonoyl--L-amino acid synthetase GH3.5 (Q6I581; experimental; PMID:24033451)

Literature: PMID:17273867, PMID:17085687, PMID:18247047, PMID:15258265, PMID:17291501
